Caption: Overview of the exploitation of the HLA-E pathway by different HHVs and their impact on neural homeostasis. Green cells indicate NK cells, while purple cells indicate CTL. CTL, cytotoxic T cell; NK cell, herpes simplex virus type natural killer cells
Paper: Herpesvirus-host interactions in neurological diseases: the immunogenetic role of HLA-E. Marianne Graninger, et al. J Virol. 2025 Dec;99(12). PMC12724296, F1
Pathway figure: Exploitation of the HLA-E pathway by different HHVs and their impact on neural homeostasis
